Compound: Pinoquercetin
KEGG compound C10120
Also called: 6-C-Methylquercetin

Properties:
* Formula: C16H12O7
* Exact mass: 316.0583
* Mol weight: 316.26

Classification:
* Lipids > PK  Polyketides > PK12 Flavonoids > PK1211 Flavones and Flavonols
* Phytochemical compounds > Flavonoids > Flavonoids > Flavonols

Cross-references:
* CAS: 491-49-6
* PubChem: 12306
* ChEBI: 8224
* LIPIDMAPS: LMPK12112292
* KNApSAcK: C00004895
* J-GLOBAL: J94.453J
